Text mining of the figure suggests these Homo sapiens genes: POU2F1, SLC22A1, APRT, MFAP1, SLC2A1, HK1, GCK, HK2, HK3, MTOR, PRKAA1, PRKAA2, PRKAB1, PRKAB2, PRKAG1, PRKAG2, PRKAG3

Caption: Metformin effects on non-transformed cells versus lung cancer cells. Metformin treatment has different effects on LC cells than non-transformed cells. In both cell types, metformin exerts its effect through a dysfunction of complex I of the electron transport chain, however, in non-transformed cells, metformin promotes glucose incorporation through increased expression of GLUT1 (green membrane proteins), hexokinases (orange circles), and decreasing the gluconeogenesis process. The ATP generation process is also increased through activation of AMPK and with a sustained OXPHOS. In LC cells, metformin stimulates energy generation through over-activation of OXPHOS processes associated with an increasing of AMPK pathway activity, mTOR inhibition, and a decrease in all glycolytic proteins and processes that are associated with this metabolic pathway. (Created with BioRender.com).
Paper: Will We Unlock the Benefit of Metformin for Patients with Lung Cancer? Lessons from Current Evidence and New Hypotheses. Pedro Barrios-Bernal, et al. Pharmaceuticals (Basel). 2022 Jul;15(7):786. PMC9318003, F1
Pathway figure: Will We Unlock the Benefit of Metformin for Patients with Lung Cancer? Lessons from Current Evidence and New Hypotheses
